10-deoxymethynolide synthase
EC 2.3.1.239
Class: Transferases > Acyltransferases > Transferring groups other than aminoacyl groups
Systematic name: (2S)-methylmalonyl-CoA:malonyl-CoA malonyltransferase (10-deoxymethynolide-forming)
Also called: pikromycin PKS

## Reaction
- malonyl-CoA + 5 (2S)-methylmalonyl-CoA + 5 NADPH + 5 H+ = 10-deoxymethynolide + 6 CoA + 6 CO2 + 5 NADP+ + 2 H2O

## Reactions in KEGG
- 5 (S)-Methylmalonyl-CoA + Malonyl-CoA + 5 NADPH + 5 H+ <=> 10-Deoxymethynolide + 6 CoA + 6 CO2 + 5 NADP+ + 2 H2O (R06458)

## Substrates
- malonyl-CoA; (2S)-methylmalonyl-CoA; NADPH; H+

## Products
- 10-deoxymethynolide; CoA; CO2; NADP+; H2O

## Pathways
- Biosynthesis of 12-, 14- and 16-membered macrolides (map00522)
- Metabolic pathways (map01100)
- Biosynthesis of secondary metabolites (map01110)

## Comment
- The product, 10-deoxymethynolide, contains a 12-membered ring and is an intermediate in the biosynthesis of methymycin in the bacterium Streptomyces venezuelae. The enzyme also produces narbonolide (see EC 2.3.1.240, narbonolide synthase). The enzyme has 29 active sites arranged in four polypeptides (pikAI - pikAIV) with a loading domain, six extension modules and a terminal thioesterase domain. Each extension module contains a ketosynthase (KS), keto reductase (KR), an acyltransferase (AT) and an acyl-carrier protein (ACP). Not all active sites are used in the biosynthesis.

## Orthologs
- narbonolide/10-deoxymethynolide synthase (pikAI, K16000)
- narbonolide/10-deoxymethynolide synthase (pikAIII, K16002)
- narbonolide/10-deoxymethynolide synthase (pikAII, K16001)

## History
- EC 2.3.1.239 created 2014

## References
- Lu H et al. Expression, site-directed mutagenesis, and steady state kinetic analysis of the terminal thioesterase domain of the methymycin/picromycin polyketide synthase. Biochemistry 41:12590-7 (2002) PMID:12379101
- Kittendorf JD et al. Interrogating the molecular basis for multiple macrolactone ring formation by the pikromycin polyketide synthase. Chem Biol 14:944-54 (2007) PMID:17719493
- Yan J et al. Functional dissection of a multimodular polypeptide of the pikromycin polyketide  synthase into monomodules by using a matched pair of heterologous docking domains. Chembiochem 10:1537-43 (2009) PMID:19437523
- Whicher JR et al. Structural rearrangements of a polyketide synthase module during its catalytic cycle. Nature 510:560-4 (2014) PMID:24965656
